EC 2.6.1.8: 2,5-diaminovalerate transaminase (BRENDA)
Reaction: 2,5-Diaminopentanoate + 2-oxoglutarate = 5-amino-2-oxopentanoate + L-glutamate
Class: Transferases > Transferring nitrogenous groups > Transaminases
Synonyms: aminotransferase, diamino acid, diamino acid aminotransferase, diamino-acid transaminase
BRENDA pathways: proline metabolism
MetaCyc pathways: L-proline biosynthesis IV

Protein:
- Aspergillus fumigatus, Escherichia coli, Mus musculus [Roberts 1954]

Natural substrates and products:
- L-2,5-diaminopentanoate + 2-oxoglutarate -> 5-amino-2-oxopentanoate + L-glutamate; Escherichia coli, Aspergillus fumigatus [Roberts 1954]

Substrates and products:
- omega-amino monocarboxylic acids, e.g. 5-aminopentanoate 4-aminobutanoate, L-aspartate may be transaminated with 2-oxoglutarate by crude enzyme extracts; Mus musculus, Escherichia coli, Aspergillus fumigatus [Roberts 1954]
- 2,4-diaminoglutarate + 2-oxoglutarate -> 4-amino-2-oxobutanoate + L-glutamate; Mus musculus, Escherichia coli, Aspergillus fumigatus [Roberts 1954]

Cofactors:
- pyridoxal 5'-phosphate; Escherichia coli [Roberts 1954]

Inhibitors (-):
- streptomycin (weak, with 2,4-diaminoglutarate as substrate); Escherichia coli, Mus musculus [Roberts 1954]

Source tissue:
- brain; Mus musculus [Roberts 1954]
- liver; Mus musculus [Roberts 1954]

Temperature optimum:
- 30 °C (assay at); Mus musculus, Escherichia coli, Aspergillus fumigatus [Roberts 1954]

Purification:
- partial; Mus musculus, Escherichia coli, Aspergillus fumigatus [Roberts 1954]

References:
[Roberts 1954] Roberts, E. Studies of transamination (1954), Arch. Biochem. Biophys., 48, 395-401.